Reaction catalysed:
- alpha-pinene oxide = (Z)-2-methyl-5-isopropylhexa-2,5-dienal
Rhea reactions: alpha-pinene oxide = (Z)-2-methyl-5-isopropylhexa-2,5-dienal (RHEA:16693)

Swiss-Prot proteins (1 in 1 organisms):
- Pseudomonas rhodesiae: A0A0U2U334

This is EC 5.5.1.10, alpha-pinene-oxide decyclase.
Other names: alpha-pinene oxide lyase
Class: Isomerases (EC 5.-.-.-) > Intramolecular lyases (EC 5.5.-.-) > Intramolecular lyases (EC 5.5.1.-)
Comments:
- Both rings of pinene are cleaved in the reaction.
